MNXR119600: 3-acetyloctanal synthase

Reaction: CO2 (MNXM13) + a (3R,4E)-3-hydroxy-2-keto-alk-4-ene (MNXM148696) = pyruvate (MNXM23) + (2E)-fatty aldehyde (MNXM729144)
Not balanced or not checked.
Compounds:
- CO2 (MNXM13; chebi:16526), CO2, charge 0, SMILES O=C=O
- a (3R,4E)-3-hydroxy-2-keto-alk-4-ene (MNXM148696; metacycM:CPD-16987), C5H7O2*, charge 0, SMILES [*]/C=C/[C@@H](O)C(C)=O
- pyruvate (MNXM23; chebi:15361), C3H3O3, charge -1, SMILES CC(=O)C(=O)[O-]
- (2E)-fatty aldehyde (MNXM729144; chebi:84588), C3H3O*, charge 0, SMILES [*]/C=C/C=O
EC numbers: 2.2.1.12 (3-acetyloctanal synthase)

The same reaction in each source database:
- MetaCyc RXN-15766: pyruvate + an alpha,beta-unsaturated aldehyde + H+ = a (3R,4E)-3-hydroxy-2-keto-alk-4-ene + CO2
- ModelSEED rxn47936: Pyruvate + H+ + Alk-2-enals = CO2 + CPD-16987
